# beta-glucan degradation locus of uncultured bacterium (PUL0343)

Experimentally studied polysaccharide utilization locus (dbCAN-PUL).
Substrate: beta-glucan
Direction: degradation
Organism: uncultured bacterium
Genome: LT674132, 107-30768
Loci: SIP56534.1-SIP56572.1
Evidence: gene deletion mutant and growth assay, enzyme activity assay, Western Blot, isothermal titration calorimetry
PMID: 28091525
CAZyme families: GH5_2
Paper: A fibrolytic potential in the human ileum mucosal microbiota revealed by functional metagenomic. 28091525, Sci Rep. 2017 Jan 16;7:40248. doi: 10.1038/srep40248.

The digestion of dietary fibers is a major function of the human intestinal microbiota. So far this function has been attributed to the microorganisms inhabiting the colon, and many studies have focused on this distal part of the gastrointestinal tract using easily accessible fecal material. However, microbial fermentations, supported by the presence of short-chain fatty acids, are suspected to occur in the upper small intestine, particularly in the ileum. Using a fosmid library from the human ileal mucosa, we screened 20,000 clones for their activities against carboxymethylcellulose and xylans chosen as models of the major plant cell wall (PCW) polysaccharides from dietary fibres. Eleven positive clones revealed a broad range of CAZyme encoding genes from Bacteroides and Clostridiales species, as well as Polysaccharide Utilization Loci (PULs). The functional glycoside hydrolase genes were identified, and oligosaccharide break-down products examined from different polysaccharides including mixed-linkage beta-glucans. CAZymes and PULs were also examined for their prevalence in human gut microbiome. Several clusters of genes of low prevalence in fecal microbiome suggested they belong to unidentified strains rather specifically established upstream the colon, in the ileum. Thus, the ileal mucosa-associated microbiota encompasses the enzymatic potential for PCW polysaccharide degradation in the small intestine.

Genes in order:

SIP56534.1, 108-1037 (+)
SIP56536.1, 1536-1952 (+)
SIP56537.1, 2060-2986 (+)
SIP56538.1, 3072-3539 (+)
SIP56540.1, 3892-4533 (+)
SIP56541.1, 4526-4873 (+)
SIP56542.1, 4879-6612 (+)
SIP56543.1, 6616-6999 (+)
SIP56545.1, 7851-8462 (+)
SIP56546.1, 8459-9058 (+)
SIP56547.1, 9149-9394 (+)
SIP56549.1, 10053-10481 (+)
SIP56550.1, 10481-10810 (+)
SIP56551.1, 10828-11283 (+)
SIP56552.1, 11286-12986 (+)
SIP56554.1, 14130-14273 (+)
SIP56555.1, 14270-14788 (+): transporter, TC 3.A.7.17.1
SIP56556.1, 14791-15750 (+)
SIP56565.1, 24747-24971 (+)
SIP56566.1, 25121-25372 (+)
SIP56567.1, 25749-25925 (-)
SIP56535.1, 1096-1392 (+)
SIP56544.1, 7372-7668 (+)
SIP56548.1, 9685-9981 (+)
SIP56539.1, 3572-3892 (+)
SIP56553.1, 13003-13989 (+)
SIP56557.1, 16694-17005 (+)
SIP56558.1, 17030-17407 (+): signal transduction protein, HMA
SIP56559.1, 17463-20111 (+): transporter, TC 3.A.3.5.15
SIP56560.1, 20133-21293 (+): CAZyme, GH5 + GH5_2
SIP56561.1, 21359-21631 (-): transcription factor, HTH_psq,DBD-SUPERFAMILY + 0039384
SIP56562.1, 21836-22423 (-): transporter, TC 2.A.115.2.14
SIP56563.1, 22703-24277 (+)
SIP56564.1, 24545-24736 (+): signal transduction protein, TrmB
SIP56568.1, 25983-26333 (+): transporter, TC 3.A.1.135.7
SIP56569.1, 26433-27425 (-): transcription factor, LacI,DBD-SUPERFAMILY + 0036955
SIP56570.1, 27785-29011 (+): signal transduction protein, SBP_bac_1
SIP56571.1, 29027-29911 (+): transporter, TC 3.A.1.1.37
SIP56572.1, 29935-30768 (+): transporter, TC 3.A.1.1.25